MNXR182197: methane,quinol:oxygen oxidoreductase

Reaction: demethylphylloquinol (MNXM11334) + O2 (MNXM735438) + methane (MNXM739586) = demethylphylloquinone (MNXM35431) + methanol (MNXM729799) + H2O (WATER)
Mass and charge balanced.
EC numbers: 1.14.18.3 (methane monooxygenase (particulate))

The same reaction in each source database:
- ModelSEED rxn37116 (methane,quinol:oxygen oxidoreductase; RXN-12219.c.metaexp.CPD-12830_CPD-6947; methane monooxygenase (particulate)): O2 + Methane + 3-phytyl-1,4-naphtoquinol = H2O + Methanol + Demethylphylloquinone
- ModelSEED rxn37123 (methane,quinol:oxygen oxidoreductase; RXN-12219.e.metaexp.CPD-12830_CPD-6947; methane monooxygenase (particulate)): O2 + Methane + 3-phytyl-1,4-naphtoquinol = H2O + Methanol + Demethylphylloquinone
